RHEA:64828: 3-hydroxybenzyl alcohol + acetyl-CoA = 3-hydroxy-benzyl acetate + CoA

Left side:
- 3-hydroxybenzyl alcohol: CHEBI:17069; formula C7H8O2, charge 0; SMILES OCc1cccc(O)c1
- acetyl-CoA [acetyl-CoA(4−)]: CHEBI:57288; formula C23H34N7O17P3S, charge -4; SMILES CC(=O)SCCNC(=O)CCNC(=O)[C@H](O)C(C)(C)COP(=O)([O-])OP(=O)([O-])OC[C@H]1O[C@@H](n2cnc3c(N)ncnc32)[C@H](O)[C@@H]1OP(=O)([O-])[O-]
Right side:
- 3-hydroxy-benzyl acetate [3-hydroxybenzyl acetate]: CHEBI:156232; formula C9H10O3, charge 0; SMILES CC(=O)OCc1cccc(O)c1
- CoA [coenzyme A(4−)]: CHEBI:57287; formula C21H32N7O16P3S, charge -4; SMILES CC(C)(COP(=O)([O-])OP(=O)([O-])OC[C@H]1O[C@@H](n2cnc3c(N)ncnc32)[C@H](O)[C@@H]1OP(=O)([O-])[O-])[C@@H](O)C(=O)NCCC(=O)NCCS
Reaction SMILES (left to right): OCC1=CC(O)=CC=C1.CC(=O)SCCNC(=O)CCNC(=O)[C@H](O)C(C)(C)COP(=O)([O-])OP(=O)([O-])OC[C@H]1O[C@@H](N2C=NC3=C2N=CN=C3N)[C@H](O)[C@@H]1OP(=O)([O-])[O-]>>CC(=O)OCC1=CC(O)=CC=C1.CC(C)(COP(=O)([O-])OP(=O)([O-])OC[C@H]1O[C@@H](N2C=NC3=C2N=CN=C3N)[C@H](O)[C@@H]1OP(=O)([O-])[O-])[C@@H](O)C(=O)NCCC(=O)NCCS
Status: approved, chemically balanced.

Enzymes curated in Swiss-Prot (1 proteins, 1 organisms):
- Petunia hybrida (Petunia): BEBT1, Benzyl alcohol O-benzoyltransferase (Q6E593; physiological direction left-to-right; experimental; PMID:15286288)

Literature: PMID:15286288
